Reactions and enzymes of one metabolic pathway
1. S-methyl-5'-thioadenosine + phosphate = adenine + S-methyl-5-thio-alpha-D-ribose 1-phosphate
   enzyme: adenosylhomocysteine nucleosidase (EC 3.2.2.9) [Escherichia coli K-12 mtnN; Arabidopsis thaliana MTN2; Bacillus subtilis subsp. subtilis str. 168 mtnN]; purine-nucleoside phosphorylase (EC 2.4.2.1) [Homo sapiens LACC1, PNP; Mus musculus Lacc1, Pnp; Saccharomyces cerevisiae S288C PNP1; Escherichia coli K-12 deoD, pgeF, ppnP, xapA; Bacillus subtilis subsp. subtilis str. 168 deoD, pgeF, punA]; S-methyl-5'-thioadenosine phosphorylase (EC 2.4.2.28) [Homo sapiens LACC1, MTAP; Mus musculus Lacc1, Mtap; Saccharomyces cerevisiae S288C MEU1; Escherichia coli K-12 pgeF]
   note: natural substrates
   ids: KEGG R01402; MetaCyc 5-METHYLTHIOADENOSINE-PHOSPHORYLASE-RXN; SABIO-RK 1594; BRENDA BR47472,BS354415
Gene names in square brackets are Swiss-Prot proteins with that EC number.

Pathway: S-methyl-5'-thioadenosine degradation II (MetaCyc pathway; reactions matched in BKMS-react)